AR-HOXB13 complex
Homo sapiens, CORUM

HOXB13 suppresses the growth of androgen receptor (AR)-negative PC3 prostate cancer cells by the down-regulation of T-cell factor 4 (TCF-4) expression. Expression of HOXB13 is specific to prostate and colorectum. HOXB13 repressed about 50% of androgen-activated AR activity on a prostate specific antigen promoter (pGL-AREc-luc), whereas HOXB13 did not inhibit hormone-independent AR activity. Overexpression of HOXB13 inhibits cell growth.

Functions: regulation of cell growth; nucleus; regulation of DNA-templated transcription; cellular response to steroid hormone stimulus
Drugs: Using luciferase reporter gene experiments in LNCaP cells, it was shown that (the non-FDA approved drug) Metribolone (R1881) increases the activity of the AR-HOXB13 complex (PMID: 15604291). However, HOXB13 acts as repressor of androgen receptor transcription activity.
Cell line: LNCaP cells
Purification: coimmunoprecipitation
Reference: PMID 15604291

Subunits (2):
- AR (androgen receptor): Androgen receptor
- HOXB13 (homeobox B13): Homeobox protein Hox-B13
